Caption: Schematic Representation of Arabidopsis Nonhost Resistance to Bgh.After germination of spores (Sp), formation of appressoria (Ap), and breaching of the host cell wall (CW) by the fungal penetration peg (Pp), ∼90% of penetrations are stopped in cell wall extensions called papillae (Pa). This resistance is dependent on unidentified cargo molecules (green circles) delivered by a PEN1-mediated vesicle (Ves)–based secretion system and on postulated toxin(s) (dark blue circles) synthesized in peroxisomes (Per) in a PEN2-mediated pathway and delivered by a PEN3-encoded ABC transporter in the plasma membrane (PM) to the apoplast and pathogen invasion site. These events are components of prehaustorial resistance. The activation of the dynamic prehaustorial resistance, dependent on cytoskeleton function, may be induced by mechanical or chemical signals resulting from cell wall penetration and/or PAMPs (yellow circles) produced by the pathogen and detected by host PAMP receptors (PAMP-R). Approximately 10% of infections (increased to ∼30 to 90% in pen1, pen2, and pen3 single and double mutants) form haustoria (H) and are stopped (post-haustorial resistance) by basal resistance possibly contributed to by PEN2 pathway products (dark blue circles) and hypersensitive host cell death (HR) dependent on EDS1, SAG101, and PAD4. Because these genes and the HR are also associated with gene-for-gene R genes, it is possible that R proteins could also function to perceive effector molecules (light blue circles) secreted by Bgh haustoria.
Paper: Insights into Nonhost Disease Resistance: Can They Assist Disease Control in Agriculture?. Jeff Ellis. Plant Cell. 2006 Mar;18(3):523-528. PMC1383630, F1
Pathway figure: Insights into Nonhost Disease Resistance: Can They Assist Disease Control in Agriculture?
